Ortholog: eEF1A lysine and N-terminal methyltransferase
KEGG ortholog K25166
Symbol: EEF1AKNMT, METTL13
EC: 2.1.1.-

[Diseases]
- Deafness, autosomal recessive (H00605)

[Functional classification]
- KEGG Orthology (KO) > Brite Hierarchies > Protein families: genetic information processing > Translation factors
- Translation factors > Eukaryotic type > Elongation factors > Elongation associated factors

[Genes in model organisms]
- Homo sapiens (human): METTL13
- Mus musculus (house mouse): Mettl13
- Drosophila melanogaster (fruit fly): CG2614
- Caenorhabditis elegans (nematode): metl-13
- Arabidopsis thaliana (thale cress): AT2G31740
- Rattus norvegicus (rat): Mettl13
- Danio rerio (zebrafish): mettl13
- Oryza sativa japonica (Japanese rice): 4335621

[References]
- Liu S et al. METTL13 Methylation of eEF1A Increases Translational Output to Promote Tumorigenesis. Cell 176:491-504.e21 (2019) doi:10.1016/j.cell.2018.11.038
